Comparison of central metabolic features of the Rifle comammox Nitrospira
Metagenomic recovery of two distinct comammox Nitrospira from the terrestrial subsurface. Lianna Poghosyan, et al. Environ Microbiol. 2019 Oct;21(10):3627-3637. PMC6852473, F5

Comparison of central metabolic features of the Rifle comammox Nitrospira. AMO, ammonia monooxygenase; CAT, catalase; CLD, chlorite dismutase; FDH, formate dehydrogenase; HAO, hydroxylamine dehydrogenase; HURM, hydroxylamine‐ubiquinone reaction module; HYD, group 3b bifunctional NAD(P) hydrogenase; Mnh, multisubunit Na+/H+ antiporter; NHase, nitrile hydratase; NirK, Cu‐dependent nitrite reductase; SulP, sulfate permease. Asterisks indicate missing genes that potentially result from low‐quality assemblies. The question mark indicates that the exact pathway of nitrite formation from NO is uncertain.

Possible Homo sapiens genes, matched automatically to the figure's text: CAT, VV, NONO
